Compound: Mitomycin B
KEGG compound C21162

[Properties]
- Formula: C15H17N3O6
- Exact mass: 335.1117
- Mol weight: 335.31

[Reactions]
- S-Adenosyl-L-methionine + 7-Demethylmitomycin B <=> S-Adenosyl-L-homocysteine + Mitomycin B (R11192, EC 2.1.1.316)

[Cross-references]
- PubChem: 313369422
